Pathway: selenocysteinyl-tRNA(Sec) biosynthesis
Organism: Methanococcoides burtonii (strain DSM 6242 / NBRC 107633 / OCM 468 / ACE-M)

Class: Aminoacyl-tRNA biosynthesis

Sub-pathway: L-seryl-tRNA(Sec) from L-serine and tRNA(Sec)
Step 1 of 1: Type-2 serine--tRNA ligase, gene serS (Mbur_2337), UniProt Q12TN5, EC 6.1.1.11
  tRNA(Ser) + L-serine + ATP = L-seryl-tRNA(Ser) + AMP + diphosphate + H(+) [RHEA:12292]
  tRNA(Sec) + L-serine + ATP = L-seryl-tRNA(Sec) + AMP + diphosphate + H(+) [RHEA:42580]
  Cofactors: Zn(2+)
  Location: Cytoplasm
  Evidence for the pathway: by sequence model
